(2-(5-amino-2-(4-fluorophenyl)-1,6-dihydro-6-oxo-1-pyrimidinyl)-N-(1-((5-methoxycarbonyl-2-benzoxazolyl)carbonyl)-2-phenylethyl)acetamide)
Mus musculus, Comparative Toxicogenomics Database, MeSH C477861

(2-(5-amino-2-(4-fluorophenyl)-1,6-dihydro-6-oxo-1-pyrimidinyl)-N-(1-((5-methoxycarbonyl-2-benzoxazolyl)carbonyl)-2-phenylethyl)acetamide) results in decreased activity of protein:
- Mcpt1 (PMID 12499574)
